probable permease of ABC-2 transporter (PA2678)

Organism: Pseudomonas aeruginosa PAO1
Location: Cytoplasmic Membrane
General function: transport
Specific function: ATPase activity, coupled to transmembrane movement of substances, ATP binding